Regulator: MAGED1 (MAGE family member D1)
Species: Homo sapiens
Database: CollecTRI2
Regulator class: transcription cofactor
Content: signed links from curated resources and from text mining of abstracts (ExTRI2); counts in brackets are statements of an increase or a decrease

Activated targets (10):
- BDNF (brain derived neurotrophic factor): ExTRI2; PMID 24700102
- CDH1 (cadherin 1): ExTRI2 (2 up, 0 down); PMID 19639218, 17140727
- CDKN1A (cyclin dependent kinase inhibitor 1A): ExTRI2 (2 up, 0 down); PMID 19639218, 20646279
- DLX5 (distal-less homeobox 5): ExTRI2; PMID 11084035, 11959851
- MAPK14 (mitogen-activated protein kinase 14): ExTRI2 (2 up, 0 down); PMID 19937275, 16107717
- OXT (oxytocin/neurophysin I prepropeptide): ExTRI2 (2 up, 0 down); PMID 22865874
- PCNA (proliferating cell nuclear antigen): ExTRI2; PMID 24710624
- TNF (tumor necrosis factor): ExTRI2; PMID 20133718
- TP53 (tumor protein p53): ExTRI2; PMID 19639218
- WNT1 (Wnt family member 1): ExTRI2; PMID 16707790

Repressed targets (24):
- AATF (apoptosis antagonizing transcription factor): ExTRI2; PMID 17488777
- ATG13 (autophagy related 13): ExTRI2; PMID 28639909
- BARD1 (BRCA1 associated RING domain 1): ExTRI2; PMID 31916845
- BCL2 (BCL2 apoptosis regulator): ExTRI2; PMID 29778424
- CDKN2A (cyclin dependent kinase inhibitor 2A): ExTRI2; PMID 21746881
- CTNNB1 (catenin beta 1): ExTRI2 (1 up, 2 down); PMID 17140727, 19639218, 16125672
- DCTN6 (dynactin subunit 6): ExTRI2; PMID 29778424
- DMP1 (dentin matrix acidic phosphoprotein 1): ExTRI2; PMID 29448842
- DSP (desmoplakin): ExTRI2; PMID 29448842
- EPHB1 (EPH receptor B1): ExTRI2 (0 up, 2 down); PMID 20127820
- FBP1 (fructose-bisphosphatase 1): ExTRI2; PMID 32987196
- MAPK1 (mitogen-activated protein kinase 1): ExTRI2; PMID 29778424
- MMP2 (matrix metallopeptidase 2): ExTRI2 (0 up, 3 down); PMID 17140727, 21109781, 19639218
- MMP9 (matrix metallopeptidase 9): ExTRI2; PMID 19639218, 21109781
- NTRK1 (neurotrophic receptor tyrosine kinase 1): ExTRI2; PMID 20127820
- NUP62 (nucleoporin 62): ExTRI2; PMID 28639909
- OCLN (occludin): ExTRI2 (0 up, 2 down); PMID 28752974
- PPARG (peroxisome proliferator activated receptor gamma): ExTRI2 (0 up, 3 down); PMID 30121577
- PRKAA1 (protein kinase AMP-activated catalytic subunit alpha 1): ExTRI2; PMID 28639909
- RNF8 (ring finger protein 8): ExTRI2; PMID 31916845
- ROR2 (ROR family WNT receptor 2): ExTRI2; PMID 23142633
- SLC6A4 (solute carrier family 6 member 4): ExTRI2; PMID 22457503
- TJP1 (tight junction protein 1): ExTRI2; PMID 29778424
- ULK1 (unc-51 like autophagy activating kinase 1): ExTRI2; PMID 28639909

Targets with no sign in the literature, given a negative sign by the database's default rules (11):
- NGFR (nerve growth factor receptor): ExTRI2; PMID 36585447
- DLX1 (distal-less homeobox 1): ExTRI2; PMID 36585447
- MSX1 (msh homeobox 1): ExTRI2; PMID 36585447
- BMP7 (bone morphogenetic protein 7): ExTRI2; PMID 19268530
- BMAL1 (basic helix-loop-helix ARNT like 1): ExTRI2; PMID 20300063
- RORA (RAR related orphan receptor A): ExTRI2; PMID 23314527
- NFIL3 (nuclear factor, interleukin 3 regulated): ExTRI2; PMID 20300063
- RET (ret proto-oncogene): ExTRI2; PMID 19268530
- NR1D1 (nuclear receptor subfamily 1 group D member 1): ExTRI2; PMID 20300063
- GDNF (glial cell derived neurotrophic factor): ExTRI2; PMID 19268530
- MSX2 (msh homeobox 2): ExTRI2; PMID 12754255
